GPCR;Glutamate
Organism: Homo sapiens
Source: Surfaceome, subclasses

Members (22):
1. CASR, GABBR1, GABBR2, GPR156, GPR158, GPR179, GPRC5A, GPRC5B, GPRC5C, GPRC5D, GPRC6A, GRM1, GRM2, GRM3, GRM4, GRM5, GRM6, GRM7, GRM8, TAS1R1, TAS1R2, TAS1R3